# PdxW regulon

Organism: Geobacter sp. M21
Source: RegPrecise 3
Regulator type: Transcription factor
Size: 2 genes in 2 operons
Method: comparative genomics reconstruction; positions are relative to the first gene's start codon

Regulated operons:
Operon pdxO
  Site: ATCTGCACC-(32)-GGGGCAGCA at -124 (score 6.5)
  pdxO (GM21_0206): Pyridoxamine 5'-phosphate oxidase-related, FMN-binding
Operon pdxW
  Site: TGCTGCCCC-(32)-GGTGCAGAT at -125 (score 6.5)
  pdxW (GM21_0205): Predicted transcriptional regulator of pyridoxine metabolism, GntR/MocR family

Biological process: Pyridoxine/pyridoxal homeostasis
Effector: Pyridoxal-5-phosphate
Regulator family: GntR/MocR
Regulator locus tag: GM21_0205
Regulog: PdxW - Desulfuromonadales
